Pathway figure: Triggering Receptor Expressed on Myeloid Cells-1 (TREM-1) in Inflammation and Disease: Mechanisms, Therapeutic Potential, and Future Directions
Paper: Triggering Receptor Expressed on Myeloid Cells-1 (TREM-1) in Inflammation and Disease: Mechanisms, Therapeutic Potential, and Future Directions. Neerja Trivedi, et al. Int J Mol Sci. 2025 Nov;26(21). PMC12608911, F1
Possible Homo sapiens genes, matched automatically to the figure's text: PGLYRP1, HMGB1, MYD88, SRC, PYY, CARD9, ZAP70, TRAF6

Caption: TREM-1 signaling and inhibition approaches: (A) TREM-1 signaling in inflammation (indicated as solid arrow lines in green, blue and black): Upon activation by ligands such as PGLYRP1, HSP70, actin, eCIRP, HMGB1, or LPS, TREM-1 associates with the adaptor protein DAP12, initiating an ITAM-mediated phosphorylation cascade through Src kinases, which activates SYK and ZAP70. This triggers downstream PI3K-AKT signaling that enhances inflammatory cell survival by inhibiting apoptosis, and the PI3K-ERK pathway to preserve mitochondrial integrity. Additionally, TREM-1 engages the CARD9–NFκB axis, contributing to neuroinflammation, and the CARD9–MAPK pathway, which is implicated in rheumatoid arthritis. Through synergistic interactions with Toll-like receptors (TLRs), TREM-1 amplifies inflammatory signaling via MyD88, PI3K, ERK1/2, and NFκB, ultimately promoting heightened production of pro-inflammatory cytokines and chemokines; (B) TREM-1 inhibition strategy (indicated as solid red lines): decoy receptors-sTREM-1, M3, LR12, LP12, LR17, LP17) act by competing with membrane-bound TREM-1 for ligand binding, thereby blocking its activation; SCHOOL peptide (GF9)-derived from the conserved transmembrane region of TREM-1, disrupts the interaction between TREM-1 and its adaptor protein DAP12; and small molecule inhibitors (SMIs)-bind with high affinity to the ligand-binding pocket of TREM-1, effectively blocking its activation
